Pathway figure: GRK2 – A Link Between Myocardial Contractile Function and Cardiac Metabolism
Paper: PMC4095756
Candidate Homo sapiens genes, from OCR of the figure and alias matching: GRB2, IRS1, MTOR
